Caption: Methanol metabolism in B. methanolicus. Methanol is initially oxidized to formaldehyde, which may be dissimilated to CO2 or assimilated to pyruvate via the RuMP pathway. From pyruvate, the carbon flow is split between entering the TCA cycle or conversion to aspartate and its related amino acids. Abbreviations: TCA, tricarboxylic acid cycle; RuMP, ribulose monophosphate pathway; PYR, pyruvate; ASP, aspartate; OAA, oxaloacetate; OG, 2-oxoglutarate; GLU, glutamate; LYS, l-lysine; CoA, coenzyme A. Enzymes: 1, pyruvate dehydrogenase, PDH; 2, citrate synthase, CS; 3, pyruvate carboxylase, PC; 4, glutamate:oxaloacetate aminotransferase, GOT; 5, aconitase, ACN; 6, isocitrate dehydrogenase, IDH; 7, glutamate synthase, GOGAT; 8, 2-oxoglutarate dehydrogenase, OGDC.
Paper: Role of the Bacillus methanolicus Citrate Synthase II Gene, citY, in Regulating the Secretion of Glutamate in l-Lysine-Secreting Mutants. Trygve Brautaset, et al. Appl Environ Microbiol. 2003 Jul;69(7):3986-3995. PMC165195, FIG. 1
Pathway figure: Methanol metabolism in B
